Pathway figure: Synergistic cancer cell death in response to stress when TSC2, but not Pten is inactivated in the context of a deregulated Rb pathway
Paper: Functional inactivation of Rb sensitizes cancer cells to TSC2 inactivation induced cell Death. Arpad M. Danos, et al. Cancer Lett. ;328(1):36-43. PMC3494767, F5
Text mining of the figure suggests these Homo sapiens genes: PTEN, CCND1, TSC2, TSC1
Text mining of the figure suggests these Mus musculus genes: Pten, Ccnd1, Tsc2, Tsc1

Caption: A model for synergistic cancer cell death in response to stress when TSC2, but not Pten is inactivated in the context of a deregulated Rb pathway.
